trx1
Schizosaccharomyces pombe, Gene Ontology annotations (PomBase)

Regulator gene: SPAC7D4.07c, thioredoxin Trx1

Targets (8):
- gpx1 (SPBC32F12.03c), H2O2 scavenger glutathione peroxidase Gpx1: target of protein-disulfide reductase activity, genetic interaction, PMID 18162174
- pap1 (SPAC1783.07c), DNA-binding transcription factor, oxidative stress-responsive Pap1/Caf3: target of protein-disulfide reductase activity, experiment, PMID 22245228
- mxr1 (SPAC29E6.05c), peptide methionine sulfoxide reductase: target of protein-disulfide reductase activity, experiment, PMID 22245228; target of protein-disulfide reductase activity, experiment, during or as part of cellular response to oxidative stress, PMID 22245228; target of protein-disulfide reductase activity, mutant phenotype, PMID 24118096
- tpx1 (SPCC576.03c), thioredoxin peroxidase Tpx1: target of protein-disulfide reductase activity, experiment, PMID 22245228; target of protein-disulfide reductase activity, experiment, during or as part of cellular response to oxidative stress, PMID 22245228
- mxr2 (SPBC216.04c), peptide-methionine (R)-S-oxide reductase Mxr2: target of protein-disulfide reductase activity, mutant phenotype, during or as part of toxic metabolite repair, PMID 24118096
- cdc22 (SPAC1F7.05), ribonucleoside reductase large subunit Cdc22: target of protein-disulfide reductase activity, mutant phenotype, PMID 28640807
- pyp2 (SPAC19D5.01), protein tyrosine phosphatase Pyp2: target of protein-disulfide reductase activity, experiment, PMID 37572670
- pyp1 (SPAC26F1.10c), protein tyrosine phosphatase Pyp1: target of protein-disulfide reductase activity, experiment, PMID 37572670
